Text mining of the figure suggests these Homo sapiens genes: NPR1, BAK1, BIN2

Caption: The senescence-associated kinases functioned in hormones-regulated leaf senescence. The kinases are marked with red; arrows show that the process is promoted, and T-bars mean the process is inhibited; the solid lines indicate direct reported relationship, and the dotted lines indicate indirect reported relationship; the orange circles indicate phosphorylation. ET, ethylene; ABA, abscisic acid; JA, jasmonic acid; SA, salicylic acid; BR, brassinosteroids; SL, strigolactone; CK, cytokinins; ETR1, ethylene response 1, it is one of the five ET receptors; ERS1, ethylene response sensor 1, one of ET receptors; CTR1, constitutive triple response 1, homologous to the RAF family of serine/threonine protein kinases, a negative regulator in the ethylene signal transduction pathway, it interacts with the putative ethylene receptors ETR1 and ERS1; EIN2, ethylene insensitive 2, it acts downstream of CTR1 to regulate EIN3 positively; EIN3, ethylene-insensitive 3, a nuclear transcription factor that initiates downstream transcriptional cascades for ethylene responses; ORE1, ORESARA 1, it is a NAC-domain transcription factor and regulates senescence in leaves positively; SAGs, senescence associated genes; EDR1, enhanced disease resistance 1, a RAF family of serine/threonine protein kinases like CTR1, it has a negative role in ET signal pathway; PYLs, pyrabactin resistance 1-like family proteins, function as the ABA receptors; PP2Cs, the type 2C protein phosphatases, function as ABA co-receptors; SnRK2s, sucrose non-fermenting 1-related protein kinase 2 family proteins, they are activated by ABA and inhibited by PP2Cs; ABFs, ABA responsive element binding factor proteins, as leucine zipper transcription factors that bind to the ABA-responsive element (ABRE) motifs in the promoter region of ABA-inducible genes; RAV1, related to ABI3/VP1 1, an AP2/B3 domain transcription factor which is upregulated in ABA-induced leaf senescence; COI1, coronatine insensitive 1, JA receptor, it associates with AtCUL1, AtRbx1, and the Skp1-like proteins to assemble SCFCOI1 ubiquitin-ligase complexes; JAZ1, jasmonate-zim-domain protein 1, it is degraded by SCFCOI1 ubiquitin-ligase complexes under JA stimulus; MYC2, MYC-related transcriptional activator 2; ANACs, NAC domain-contained transcription factors; MPK6, mitogen-activated protein kinase (MAPK) 6; ORE3, ORESARA 3 or named as EIN2; ORE9, ORESARA 9, as a member of the F-box leucine-rich repeat family proteins, it is a proposed regulator of leaf senescence; MKK4/5, MAPK kinase 4/5; MPK1/2 (MAPK1/2), mitogen-activated protein kinase 1/2; BRI1, BR insensitive 1, encodes a plasma membrane localized leucine-rich repeat receptor kinase, as BR receptor; BAK1, BRI1-associated receptor kinase, as the BR co-receptor with BRI1, it is a leucine-rich receptor serine/threonine protein kinase; BSK1, BR-signaling kinase 1; CDG1, constitutive differential growth 1, is a receptor-like cytoplasmic kinase, belongs to RLCKVII subfamily; BSU1, BRI1 suppressor 1, encodes a serine-threonine protein phosphatase; BIN2, brassinosteroid-insensitive 2, a member of the ATSK (shaggy-like kinase) family; BES1, BRI1-EMS-suppressor 1, a key transcription factor involved in BR signaling, coordinates plant growth and stress responses; D14, is a receptor in the SL signaling pathway; SCFD3, as a member of the F-box leucine-rich repeat family of proteins, they are involved in SCF-dependent protein ubiquitination; D53, interacts with D14 in an SL-dependent manner, and it is shown to be degraded through the 26S proteasome pathway in a manner that requires the function of the F-box protein D3; AHKs, Arabidopsis histidine kinases, CK receptors, including AHK2, AHK3, and AHK4; HPs, histidine-containing phosphotransfer proteins; ARRs, Arabidopsis response regulators, including type-A and type-B ARR; TIR1, transport inhibitor response 1, encodes an auxin receptor, it contains leucine-rich repeats and an F-box and forms SCF (Skp-Cullin-F-box) complexes with ASK1 and CUL1; AUX/IAA, repressors of auxin-responsive transcription; ARFs, auxin-response factors; SAUR, small auxin upregulated RNA; SSPP, senescence suppressed protein phosphatase; SARK, senescence-associated receptor-like kinase.
Paper: Function of Protein Kinases in Leaf Senescence of Plants. Fengbo Yang, et al. Front Plant Sci. 2022;13:864215. PMC9083415, F1
Pathway figure: Function of Protein Kinases in Leaf Senescence of Plants
